IscR regulon
Shewanella frigidimarina NCIMB 400, RegPrecise 3

Biological process: Iron-sulfur cluster biogenesis
Effector: Iron-sulfur cluster redox state
Regulator family: Rrf2
Regulator locus tag: Sfri_2425
Regulog: IscR - Shewanellaceae
Regulator type: Transcription factor
Regulation mode: repressor
Size: 10 genes in 4 operons
Method: comparative genomics reconstruction; positions are relative to the first gene's start codon

Regulated operons:
Operon erpA
  Site: ATACTTGAACAAAATAGTCAGGTAA at -63 (score 5.8)
  erpA (Sfri_2976): ErpA, essential respiratory protein A / probable iron binding protein from the HesB_IscA_SufA family
Operon nfuA
  Site: AATTCTTACTAATTTACTCAGGTAT at -46 (score 5.1)
  nfuA (Sfri_0244): NfuA Fe-S protein maturation
Operon ygbA
  Site: ATATCCGACTGTTTTACTAAGGTAT at -43 (score 5.6)
  ygbA (Sfri_0404): hypothetical protein involved in nitrosative stress
Operon iscR-iscS-iscU-iscA-hscB-hscA-fdx
  Sites: ATACCCGAGTGTTTTGGTAGGATTA at -89 (score 4.5); ATACTTGACTAAATTACTAGGGTAT at -64 (score 6.2)
  iscR (Sfri_2425): Iron-sulfur cluster regulator IscR
  iscS (Sfri_2424): Cysteine desulfurase (EC 2.8.1.7), IscS subfamily
  iscU (Sfri_2423): Iron-sulfur cluster assembly scaffold protein IscU
  iscA (Sfri_2422): Iron binding protein IscA for iron-sulfur cluster assembly
  hscB (Sfri_2421): Chaperone protein HscB
  hscA (Sfri_2420): Chaperone protein HscA
  fdx (Sfri_2419): ferredoxin, 2Fe-2S type, ISC system
